Receptor: KIRREL1
Organism: Homo sapiens
Protein name: Kin of IRRE-like protein 1

Ligands in cell-cell communication lists:
CDHR2 (Cadherin-related family member 2): listed by Cellinker (via LIANA), NicheNet v2
CORIN (Atrial natriuretic peptide-converting enzyme): listed by Cellinker (via LIANA), NicheNet v2
KIRREL1 (Kin of IRRE-like protein 1): listed by NicheNet v2